MNXR194402: reaction in the MetaNetX namespace

Reaction: CMP (MNXM1103302) + a 3-O-{alpha-Neu5Ac-(2->3)-beta-D-Gal-(1->3)-[alpha-Neu5Ac-(2->6)]-alpha-D-GalNAc}-L-threonyl-[protein] (MNXM1135014) = CMP-N-acetyl-beta-neuraminate (MNXM1103953) + 3-O-[alpha-Neu5Ac-(2->3)-beta-D-Gal-(1->3)-alpha-D-GalNAc]-L-Thr-[protein] (MNXM1135013)
Not balanced or not checked.
Compounds:
- CMP (MNXM1103302; chebi:60377), C9H12N3O8P, charge -2, SMILES NC1=NC(=O)N([C@@H]2O[C@H](COP(=O)([O-])[O-])[C@@H](O)[C@H]2O)C=C1
- a 3-O-{alpha-Neu5Ac-(2->3)-beta-D-Gal-(1->3)-[alpha-Neu5Ac-(2->6)]-alpha-D-GalNAc}-L-threonyl-[protein] (MNXM1135014; rheaG:16763)
- CMP-N-acetyl-beta-neuraminate (MNXM1103953; chebi:57812), C20H29N4O16P, charge -2, SMILES CC(=O)N[C@H]1[C@H]([C@H](O)[C@H](O)CO)O[C@](OP(=O)([O-])OC[C@H]2O[C@@H](N3C=CC(N)=NC3=O)[C@H](O)[C@@H]2O)(C(=O)[O-])C[C@@H]1O
- 3-O-[alpha-Neu5Ac-(2->3)-beta-D-Gal-(1->3)-alpha-D-GalNAc]-L-Thr-[protein] (MNXM1135013; rheaG:16762)

The same reaction in each source database:
- Rhea 65284: 3-O-[alpha-Neu5Ac-(2->3)-beta-D-Gal-(1->3)-alpha-D-GalNAc]-L-Thr-[protein] + CMP-N-acetyl-beta-neuraminate = a 3-O-{alpha-Neu5Ac-(2->3)-beta-D-Gal-(1->3)-[alpha-Neu5Ac-(2->6)]-alpha-D-GalNAc}-L-threonyl-[protein] + CMP + H(+)
